Pathway figure: The CD40-ATP-P2X7pathway links cellular responses in Müller cells with programmed cell death (PCD) of bystander REC in DR
Paper: CD40, a Novel Inducer of Purinergic Signaling: Implications to the Pathogenesis of Experimental Diabetic Retinopathy. Carlos S. Subauste. Vision (Basel). 2017 Sep;1(3):20. PMC6835793, F2
Automatic matches of the figure's words to Homo sapiens gene names (unchecked): CD40LG, CD40, ATP8A2, DNAH5, PCBD1, DNAI1, DNAAF3

Caption: The CD40-ATP-P2X7pathway links cellular responses in Müller cells with programmed cell death (PCD) of bystander REC in DR. Blood levels of CD154 and expression of CD40 on Müller cells are increased in diabetes. CD40 ligation in Müller cells causes secretion of extracellular ATP. At the level of REC, CD40 upregulates P2X7 expression, making REC susceptible to P2X7-induced programmed cell death.
